Pathway figure: Dietary fiber regulates bone homeostasis by preventing oxidative stress
Paper: Dietary fiber derived short-chain fatty acids as a critical driver of the gut–bone axis in animal bone health: A review. Zeshan Zulfiqar, et al. Anim Nutr. 2025 Sep;22(NA). PMC12391820, F5
Text mining of the figure suggests these Homo sapiens genes: TFEB, MTOR, FOXO3, DKK1

Caption: Dietary fiber regulates bone homeostasis by preventing oxidative stress. It inhibits and alleviates oxidative stress through through SCFAs, which reduce ROS production and affect various signaling pathways, such as AKT/mTOR. These pathways contribute to protective autophagy and thereby ehance bone formation. Dietary fiber protects the bone against excessive autophagy via SCFAs, which reduce the expression LC3 and BCL1, which are involved in autophagy, and enzymes that involved in bone remodeling, thereby inhibiting excessive autophagy. Overall, dietary fiber alleviates oxidative stress at both cellular and molecular levels, thus leading to homeostasis. SCFAs = short-chain fatty acids; ROS = reactive oxygen species; FOXO3 = forkhead box O3; AMPK = adenosine monophosphate-activated protein kinase; mTOR = mammalian target of rapamycine; DKKI = dickkopf-1; RANKL = receptor activator of nuclear factor kappa-B; OPG = osteoprotegerin; Akt/PI3k = protein kinase B/Phosphoinositide-3-kinase; TFEB = transcritipn factor EB; SIRT1 = silent information regulator sirtuin 1; LC3 = microtubule associated protein1 light chain 3; BCL1 = B-cell-lymphoma-1
